alphaxalone
Rattus norvegicus, Comparative Toxicogenomics Database, MeSH C006477

Interactions in context:
- alphaxalone promotes the reaction [Flunitrazepam binds to GABRA1 protein] (PMID 8397295)
- alphaxalone promotes the reaction [gamma-Aminobutyric Acid results in increased activity of [GABRA1 protein binds to GABRB2 protein binds to GABRG2 protein]] (PMID 12939268)
- alphaxalone results in increased activity of [GABRA1 protein binds to GABRB2 protein binds to GABRG2 protein] (PMID 12939268)
- alphaxalone promotes the reaction [Flunitrazepam binds to GABRA2 protein] (PMID 8397295)
- alphaxalone promotes the reaction [Muscimol binds to GABRB2 protein] (PMID 8397295)
- GABRB2 protein affects the susceptibility to alphaxalone (PMID 12939268)
- alphaxalone promotes the reaction [Muscimol binds to GABRB3 protein] (PMID 8397295)
